CAPZB: pathway-derived functional interactions
Reactome functional interaction network. Organism: Homo sapiens.

CAPZB acts on [activation] AR, FKBP4, HSP90AA1, HSP90AB1, NR3C1, NR3C2, PGR, PTGES3.
CAPZB is acted on by [activation] RAB18, RAB3GAP1, RAB3GAP2, STRC.
CAPZB is acted on by [expression control] SRF.
CAPZB is functionally linked, without direction, to [same complex, shared input] ACTR10, ACTR1A, ANK1, ANK2, ANK3, ARCN1, BET1, BICD1, CAPZA1, CAPZA2, CAPZA3, CARMIL1, CD55, CD59, CENPE, COPA, COPB1, COPB2, COPE, COPG1, COPG2, COPZ1, COPZ2, DCTN1, DCTN2, DCTN3, DCTN4, DCTN5, DCTN6, DYNC1H1, DYNC1I1, DYNC1I2, DYNC1LI1, DYNC1LI2, DYNLL1, DYNLL2, FOLR1, GALNT1, GALNT2, INS, KDELR1, KIF11, KIF15, KIF18A, KIF22, KIF23, KIF26A, KIF2A, KIF2B, KIF2C, KIF3A, KIF3B, KIF3C, KIF4A, KIF4B, KIF5A, KIFAP3, KLC1, KLC2, RAB1B, RAB6A, RACGAP1, SPTA1, SPTAN1, SPTB, SPTBN1, SPTBN2, SPTBN4, SPTBN5, TMED10, TMED2, TMED3, TMED7, TMED9, USO1, YKT6.
CAPZB is functionally linked, without direction, to [same complex] CASK, CDH23, CIB2, CLIC5, EPB41L1, EPB41L3, EPS8, EPS8L2, ESPN, ESPNL, EZR, FSCN2, GRXCR1, GRXCR2, LHFPL5, MSN, MYH9, MYO15A, MYO1C, MYO3A, MYO3B, MYO7A, PAFAH1B1, PCDH15, PJVK, PLS1, RDX, RIPOR2, TMC1, TMC2, TMIE, TPRN, TRIOBP, TWF1, TWF2, USH1C, USH1G, WHRN, XIRP2.
CAPZB is functionally linked, without direction, to [shared input] ACTR1B, COG1, COG2, COG3, COG4, COG5, COG6, COG7, COG8, GOLGA2, GOLGB1, GORASP1, HLA-DPA1, HLA-DPB1, HLA-DQA1, HLA-DQA2, HLA-DQB1, HLA-DQB2, HLA-DRA, HLA-DRB1, HLA-DRB3, HLA-DRB4, HLA-DRB5, OSBPL1A, RAB7A, RILP, TMEM115.